# fructose-1,6-bisphosphatase III
KEGG ortholog K04041
Symbol: fbp3
EC: 3.1.3.11

Reactions catalysed:
* D-Fructose 1,6-bisphosphate + H2O <=> D-Fructose 6-phosphate + Orthophosphate (R00762)
* beta-D-Fructose 1,6-bisphosphate + H2O <=> beta-D-Fructose 6-phosphate + Orthophosphate (R04780)

Pathways:
* Glycolysis / Gluconeogenesis (map00010)
* Pentose phosphate pathway (map00030)
* Fructose and mannose metabolism (map00051)
* Methane metabolism (map00680)
* Carbon fixation in photosynthetic organisms (map00710)
* Metabolic pathways (map01100)
* Biosynthesis of secondary metabolites (map01110)
* Microbial metabolism in diverse environments (map01120)

Modules:
* Gluconeogenesis, oxaloacetate => fructose-6P (M00003)

Functional classification:
* Enzymes > 3. Hydrolases > 3.1  Acting on ester bonds > 3.1.3  Phosphoric-monoester hydrolases > 3.1.3.11  fructose-bisphosphatase

Genes in model organisms:
* Bacillus subtilis subsp. subtilis 168: fbp

Cross-references:
* COG: COG3855
* GO: 0042132
